indolylacetylinositol arabinosyltransferase
Rhea reaction RHEA:19505

Enzyme classification: EC 2.4.2.34, indolylacetylinositol arabinosyltransferase
Equation: indole-3-acetyl-1D-myo-inositol + UDP-beta-L-arabinopyranose = (indol-3-yl)acetyl-myo-inositol 3-L-arabinoside + UDP + H(+)
Left side:
- indole-3-acetyl-1D-myo-inositol [1D-1-O-(indol-3-yl)acetyl-myo-inositol]: CHEBI:15711; formula C16H19NO7, charge 0; SMILES O=C(Cc1c[nH]c2ccccc12)O[C@@H]1[C@H](O)[C@H](O)[C@@H](O)[C@H](O)[C@H]1O
- UDP-beta-L-arabinopyranose [UDP-β-L-arabinopyranose(2−)]: CHEBI:61457; formula C14H20N2O16P2, charge -2; SMILES O=c1ccn([C@@H]2O[C@H](COP(=O)([O-])OP(=O)([O-])O[C@H]3OC[C@H](O)[C@H](O)[C@H]3O)[C@@H](O)[C@H]2O)c(=O)[nH]1
Right side:
- (indol-3-yl)acetyl-myo-inositol 3-L-arabinoside [(indol-3-ylacetyl)-myo-inositol 3-L-arabinoside]: CHEBI:28071; formula C21H27NO11, charge 0; SMILES O=C(Cc1c[nH]c2ccccc12)O[C@H]1[C@@H](O)[C@@H](O)[C@H](O[C@H]2OC[C@H](O)[C@H](O)[C@H]2O)[C@@H](O)[C@@H]1O
- UDP [UDP(3−)]: CHEBI:58223; formula C9H11N2O12P2, charge -3; SMILES O=c1ccn([C@@H]2O[C@H](COP(=O)([O-])OP(=O)([O-])[O-])[C@@H](O)[C@H]2O)c(=O)[nH]1
- H(+) [hydron]: CHEBI:15378; formula H, charge 1; SMILES [H+]
Reaction SMILES (left to right): O=C(C/C1=C/NC2=C1C=CC=C2)O[C@@H]1[C@H](O)[C@H](O)[C@@H](O)[C@H](O)[C@H]1O.O=C1C=CN([C@@H]2O[C@H](COP(=O)([O-])OP(=O)([O-])O[C@H]3OC[C@H](O)[C@H](O)[C@H]3O)[C@@H](O)[C@H]2O)C(=O)N1>>O=C(C/C1=C/NC2=C1C=CC=C2)O[C@H]1[C@@H](O)[C@@H](O)[C@H](O[C@H]2OC[C@H](O)[C@H](O)[C@H]2O)[C@@H](O)[C@@H]1O.O=C1C=CN([C@@H]2O[C@H](COP(=O)([O-])OP(=O)([O-])[O-])[C@@H](O)[C@H]2O)C(=O)N1.[H+]
Status: approved, chemically balanced.
Gene Ontology function: GO:0050409 indolylacetylinositol arabinosyltransferase activity
Cross-references: MetaCyc 2.4.2.34-RXN; KEGG R04335

Literature: PMID:16662740
